# CD59
Organism: Homo sapiens
Protein name: CD59 glycoprotein

Receptors in cell-cell communication lists:
1. CD2 (T-cell surface antigen CD2): listed by CellTalkDB, Cellinker (via LIANA), ConnectomeDB2025, ICELLNET v2, LIANA consensus, LRdb, NicheNet v2, connectomeDB2020; secreted ligand; PMID 1377404, 1385156
2. STAB1 (Stabilin-1): listed by Cellinker (via LIANA), LIANA consensus, NicheNet v2
3. SIGLEC1 (Sialoadhesin): listed by Cellinker (via LIANA), NicheNet v2
4. TNFSF15 (Tumor necrosis factor ligand superfamily member 15): listed by Cellinker (via LIANA)